Pathway figure: Pathways by which Mgrn1-mediated ubiquitination could modulate melanocortin receptor regulation of pigment production and energy metabolism
Paper: The ubiquitin-proteasome system in spongiform degenerative disorders. Brandi R. Whatley, et al. Biochim Biophys Acta. ;1782(12):700-712. PMC2612938, F2
Automatic matches of the figure's words to Homo sapiens gene names (unchecked): AGRP, MC3R, ATM, MC1R, ATRN, MC4R, MGRN1

Caption: Pathways by which Mgrn1-mediated ubiquitination could modulate melanocortin receptor regulation of pigment production and energy metabolism. A. Mc1r signaling in hair follicle melanocytes regulates coat color. Activation of Mc1r by the ligand α-MSH results in production of the black pigment eumelanin, while suppression of Mc1r by the inverse agonist Agouti promotes the production of the yellow pigment pheomelanin. Mgrn1 may ubiquitinate either Mc1r or a downstream target, complementing Agouti signaling in non-mutant mice. Reduction or loss of Mgrn1-mediated ubiquitination in Mgrn1md-nc mice would then stimulate production of eumelanin, producing a darker coat. B. Mc3r and Mc4r signaling in hypothalamic neurons modulates insulin sensitivity, regulating energy homeostasis and body mass. Receptor activation by α-MSH increases insulin sensitivity, promoting leaner body mass, and receptor inhibition by AgRP decreases insulin sensitivity, promoting obesity. In wild-type mice, Mgrn1-mediated ubiquitination of possibly either the receptors or a downstream target could modulate melanocortin signaling in hypothalamic neurons, while in Mgrn1 null mice, a reduction or loss of Mgrn1 activity could then alter energy homeostasis. The role, if any, of Atrn in hypothalamic melanocortin signaling is unclear, although Atrn may regulate neuronal survival via an unknown pathway, which could be modulated by Mgrn1-mediated ubiquitination.
